PLS3: innate immunity interactions
Curated in InnateDB. Organism: Homo sapiens.

- ISG15 interacts with PLS3 (physical association). affinity chromatography technology, PMID 16009940; unspecified method, epithelial cell, cervical cancer cell line, PMID 16009940
- PLS3 interacts with POLR2F (transcriptional regulation; PLS3 dna). chromatin immunoprecipitation assay, lymphocyte, Burkitt lymphoma cell line, PMID 23994473